MNXR97756: Dopamine secretion via secretory vesicle (ATP driven)

Reaction: 2 H(+) [side 1] + 3 dopamine [side 2] + 2 ADP [side 1] + 2 phosphate [side 1] = 3 dopamine [side 1] + 2 ATP [side 1] + 2 H2O [side 1]
Mass and charge balanced. Transport between compartments.
Compounds:
- H(+) (MNXM1; mnx:PROTON), H, charge 1, SMILES [H+]
- dopamine (MNXM205; chebi:59905), C8H12NO2, charge 1, SMILES [NH3+]CCC1=CC=C(O)C(O)=C1
- ADP (MNXM40333; chebi:456216), C10H12N5O10P2, charge -3, SMILES NC1=NC=NC2=C1N=CN2[C@@H]1O[C@H](COP(=O)([O-])OP(=O)([O-])[O-])[C@@H](O)[C@H]1O
- phosphate (MNXM9; chebi:43474), HO4P, charge -2, SMILES [H]OP(=O)([O-])[O-]
- ATP (MNXM3; chebi:30616), C10H12N5O13P3, charge -4, SMILES NC1=NC=NC2=C1N=CN2[C@@H]1O[C@H](COP(=O)([O-])OP(=O)([O-])OP(=O)([O-])[O-])[C@@H](O)[C@H]1O
- H2O (WATER; mnx:WATER), H2O, charge 0, SMILES [H]O[H]

The same reaction in each source database:
- BiGG DOPAVESSEC (Dopamine secretion via secretory vesicle (ATP driven)): 2 ADP C10H12N5O10P2 [cytosol] + 2 H+ [cytosol] + 2 Phosphate [cytosol] + 3 Dopamine [extracellular] = 2 ATP C10H12N5O13P3 [cytosol] + 2 H2O H2O [cytosol] + 3 Dopamine [cytosol]
